GDP-alpha-D-mannose biosynthesis in Mus musculus (Mouse)

Class: Nucleotide-sugar biosynthesis

Sub-pathway: alpha-D-mannose 1-phosphate from D-fructose 6-phosphate
Step 1 of 2: Mannose-6-phosphate isomerase, gene Mpi, UniProt Q924M7, EC 5.3.1.8
  D-mannose 6-phosphate = D-fructose 6-phosphate [RHEA:12356] PMID:12122025
  Cofactors: Zn(2+)
  Location: Cytoplasm
  Function: Isomerase that catalyzes the interconversion of fructose-6-P and mannose-6-P and has a critical role in the supply of D-mannose derivatives required for many eukaryotic glycosylation reactions.
Step 2 of 2: Phosphomannomutase 1, gene Pmm1, UniProt O35621, EC 5.4.2.8
  alpha-D-mannose 1-phosphate = D-mannose 6-phosphate [RHEA:11140]
  Cofactors: Mg(2+)
  Regulation: IMP, a metabolite whose concentration is elevated in anoxia, inhibits phosphomannomutase and phosphoglucomutase activities and strongly enhances glucose-1,6-bisphosphatase activity.
  Location: Cytoplasm
  Function: Involved in the synthesis of the GDP-mannose and dolichol-phosphate-mannose required for a number of critical mannosyl transfer reactions. In addition, may be responsible for the degradation of glucose-1,6-bisphosphate in ischemic brain.
Step 2 of 2: Phosphomannomutase 2, gene Pmm2, UniProt Q9Z2M7, EC 5.4.2.8
  alpha-D-mannose 1-phosphate = D-mannose 6-phosphate [RHEA:11140]
  Location: Cytoplasm
  Function: Involved in the synthesis of the GDP-mannose and dolichol-phosphate-mannose required for a number of critical mannosyl transfer reactions.

Sub-pathway: GDP-alpha-D-mannose from alpha-D-mannose 1-phosphate (GTP route)
Step 1 of 1: Mannose-1-phosphate guanylyltransferase catalytic subunit beta, gene Gmppb, UniProt Q8BTZ7, EC 2.7.7.13
  alpha-D-mannose 1-phosphate + GTP + H(+) <=> GDP-alpha-D-mannose + diphosphate [RHEA:15229]
  Cofactors: Mg(2+)
  Regulation: Enzyme activity is reduced by incorporation into the GMPPA-GMPPB mannose-1-phosphate guanylyltransferase complex. Allosterically inhibited, when part of the GMPPA-GMPPB complex, by GDP-alpha-D-mannose binding to GMPPA.
  Location: Cytoplasm
  Evidence for the pathway: by similarity
